L-proline biosynthesis in Moorella thermoacetica (strain ATCC 39073 / JCM 9320)

Class: Amino-acid biosynthesis

Sub-pathway: L-glutamate 5-semialdehyde from L-glutamate
Step 1 of 2: Glutamate 5-kinase, gene proB (Moth_0562), UniProt Q2RKZ7, EC 2.7.2.11
  L-glutamate + ATP = L-glutamyl 5-phosphate + ADP [RHEA:14877]
  Location: Cytoplasm
  Evidence for the pathway: by sequence model
Step 2 of 2: Gamma-glutamyl phosphate reductase, gene proA (Moth_0563), UniProt Q2RKZ6, EC 1.2.1.41
  L-glutamate 5-semialdehyde + phosphate + NADP(+) = L-glutamyl 5-phosphate + NADPH + H(+) [RHEA:19541]
  Location: Cytoplasm
  Evidence for the pathway: by sequence model
